EC 5.1.99.1: methylmalonyl-CoA epimerase

Other names: 2-methyl-3-oxopropanoyl-CoA 2-epimerase; DL-methylmalonyl-CoA racemase; methylmalonyl-CoA racemase; methylmalonyl coenzyme A racemase
Class: Isomerases (EC 5.-.-.-) > Racemases and epimerases (EC 5.1.-.-) > Acting on other compounds (EC 5.1.99.-)
Reaction catalysed:
- (R)-methylmalonyl-CoA = (S)-methylmalonyl-CoA
Rhea reactions: (R)-methylmalonyl-CoA = (S)-methylmalonyl-CoA (RHEA:20553)
Cofactors recorded on its proteins: Co(2+) (1), Mn(2+) (1)

Swiss-Prot proteins (6 in 6 organisms):
- Bos taurus (Bovine): MCEE (Q2KIZ3)
- Cereibacter sphaeroides (strain ATCC 17023 / DSM 158 / JCM 6121 / CCUG 31486 / LMG 2827 / NBRC 12203 / NCIMB 8253 / ATH 2.4.1.) (Rhodobacter sphaeroides): epi (Q3IZP4)
- Dictyostelium discoideum (Social amoeba): mcee (Q553V2)
- Homo sapiens (Human): MCEE (Q96PE7)
- Mus musculus (Mouse): Mcee (Q9D1I5)
- Pyrococcus horikoshii (strain ATCC 700860 / DSM 12428 / JCM 9974 / NBRC 100139 / OT-3): PH0272 (O58010)
